MNXR136136: Spermidine acetyltransferase (spermine)

Reaction: 2 acetyl-CoA + spermine = 2 H(+) + N(1),N(12)-diacetylspermine + 2 CoA
Mass and charge balanced.
Compounds:
- acetyl-CoA (MNXM1104266; chebi:57288), C23H34N7O17P3S, charge -4, SMILES CC(=O)SCCNC(=O)CCNC(=O)[C@H](O)C(C)(C)COP(=O)([O-])OP(=O)([O-])OC[C@H]1O[C@@H](N2C=NC3=C2N=CN=C3N)[C@H](O)[C@@H]1OP(=O)([O-])[O-]
- spermine (MNXM408; chebi:45725), C10H30N4, charge 4, SMILES [NH3+]CCC[NH2+]CCCC[NH2+]CCC[NH3+]
- H(+) (MNXM1; mnx:PROTON), H, charge 1, SMILES [H+]
- N(1),N(12)-diacetylspermine (MNXM4676; chebi:58550), C14H32N4O2, charge 2, SMILES CC(=O)NCCC[NH2+]CCCC[NH2+]CCCNC(C)=O
- CoA (MNXM727276; chebi:57287), C21H32N7O16P3S, charge -4, SMILES CC(C)(COP(=O)([O-])OP(=O)([O-])OC[C@H]1O[C@@H](N2C=NC3=C2N=CN=C3N)[C@H](O)[C@@H]1OP(=O)([O-])[O-])[C@@H](O)C(=O)NCCC(=O)NCCS
EC numbers: 2.3.1.57 (diamine N-acetyltransferase)

The same reaction in each source database:
- ModelSEED rxn09949 (Spermidine acetyltransferase (spermine); SPMDAT3): 2 Acetyl-CoA + Spermine = 2 CoA + 2 H+ + N1,N12-Diacetylspermine
